Organism: Mus musculus
Source: TRRUST v2
Content: regulatory links found by sentence-based text mining and checked by hand

Targets, direction not stated (2):
- Nanog (Nanog homeobox): PMID 24803390
- Nkx2-2 (NK2 homeobox 2): PMID 17202186

Transcription factor: Tle3 (transducin-like enhancer of split 3)
